Pathway figure: Transcriptional Profiling of Porcine HCC Xenografts Provides Insights Into Tumor Cell Microenvironment Signaling
Paper: Transcriptional Profiling of Porcine HCC Xenografts Provides Insights Into Tumor Cell Microenvironment Signaling. Shovik S. Patel, et al. Front Genet. 2021;12:657330. PMC8118521, F4

Caption: Differential Expression in the Hepatic Stellate Cell Activation Pathway. (A,B) The hepatic stellate cell activation canonical pathway in IPA (edited for simpler visualization; for full pathway, see ). Molecule interactions are shown as explained in the legend. DEGS are highlighted either in red (upregulated TME genes) or green (upregulated HCC tumor genes). Color intensity indicates increasing or decreasing degree of fold change. (C) Heatmap of the 22 collagen genes differentially expressed in the Hepatic Stellate Cell Activation Pathway for all 6 samples.
